Candidate Homo sapiens genes, from OCR of the figure and alias matching: UGT1A1, UGT1A10, UGT1A8, UGT1A7, UGT1A6, UGT1A4, UGT1A9, SEMA6A, SLC35A2, UGT1A, UGT1A2P, UGT1A3, UGT1A5, UGT1A11P, UGT1A12P, UGT1A13P, UGT2A1, UGT2A2, UGT2A3, UGT2B4, UGT2B7, UGT2B10, UGT2B11, UGT2B15, UGT2B17, UGT2B24P, UGT2B25P, UGT2B26P, UGT2B27P, UGT2B28, UGT2B29P, UGT3A1, UGT3A2, UGT8

Caption: Raloxifene metabolic pathway. The major metabolite of raloxifene, raloxifene-4′-β-glucuronide (raloxifene-4′-gluc), is highlighted in red. Another metabolite, raloxifene-6-β-glucuronide (raloxifene-6-gluc), is also shown. Raloxifene undergoes extensive first-pass glucuronidation into its metabolites upon gastrointestinal tract absorption. The 1A UDP-glucuronosyltransferase (UGT) enzyme family are involved in raloxifene metabolism. Raloxifene is converted to raloxifene-4′-gluc metabolite mainly through intestinal UGT1A10 and UGT1A8 enzymes. The conversion of raloxifene to raloxifene-6-gluc occurs primarily via hepatic UGT1A1. The UGT1A9 enzyme has been found to play a minor role in catalyzing the formation of both raloxifene-4′-gluc and raloxifene-6-gluc (131–135)
Paper: Treating ER-positive breast cancer: a review of the current FDA-approved SERMs and SERDs and their mechanisms of action. Nayoung Kim, et al. Oncol Rev. 2025;19(NA). PMC12018393, F7
Pathway figure: Raloxifene metabolic pathway
